RHEA:14857: indoleacetate--lysine synthetase

Enzyme classification: EC 6.3.2.20, indoleacetate--lysine synthetase
Equation: (indol-3-yl)acetate + L-lysine + ATP = N(6)-[(indole-3-yl)acetyl]-L-lysine + ADP + phosphate + H(+)
Left side:
- (indol-3-yl)acetate [indole-3-acetate]: CHEBI:30854; formula C10H8NO2, charge -1; SMILES O=C([O-])Cc1c[nH]c2ccccc12
- L-lysine [L-lysinium(1+)]: CHEBI:32551; formula C6H15N2O2, charge 1; SMILES [NH3+]CCCC[C@H]([NH3+])C(=O)[O-]
- ATP [ATP(4−)]: CHEBI:30616; formula C10H12N5O13P3, charge -4; SMILES Nc1ncnc2c1ncn2[C@@H]1O[C@H](COP(=O)([O-])OP(=O)([O-])OP(=O)([O-])[O-])[C@@H](O)[C@H]1O
Right side:
- N(6)-[(indole-3-yl)acetyl]-L-lysine [N6-[(indol-3-yl)acetyl]-L-lysine zwitterion]: CHEBI:58105; formula C16H21N3O3, charge 0; SMILES [NH3+][C@@H](CCCCNC(=O)Cc1c[nH]c2ccccc12)C(=O)[O-]
- ADP [ADP(3−)]: CHEBI:456216; formula C10H12N5O10P2, charge -3; SMILES Nc1ncnc2c1ncn2[C@@H]1O[C@H](COP(=O)([O-])OP(=O)([O-])[O-])[C@@H](O)[C@H]1O
- phosphate [hydrogenphosphate]: CHEBI:43474; formula HO4P, charge -2; SMILES O=P([O-])([O-])O
- H(+) [hydron]: CHEBI:15378; formula H, charge 1; SMILES [H+]
Reaction SMILES (left to right): O=C([O-])CC1=CN/C2=C\C=C/C=C\12.[NH3+]CCCC[C@H]([NH3+])C(=O)[O-].NC1=NC=NC2=C1N=CN2[C@@H]1O[C@H](COP(=O)([O-])OP(=O)([O-])OP(=O)([O-])[O-])[C@@H](O)[C@H]1O>>[NH3+][C@@H](CCCCNC(=O)C/C1=C/NC2=C1C=CC=C2)C(=O)[O-].NC1=NC=NC2=C1N=CN2[C@@H]1O[C@H](COP(=O)([O-])OP(=O)([O-])[O-])[C@@H](O)[C@H]1O.O=P([O-])([O-])O.[H+]
Status: approved, chemically balanced.
Gene Ontology function: GO:0047721 indoleacetate-lysine synthetase activity
Cross-references: MetaCyc INDOLEACETATE--LYSINE-LIGASE-RXN; KEGG R03095

Enzymes curated in Swiss-Prot (1 proteins, 1 organisms):
- Pseudomonas savastanoi (Pseudomonas syringae pv. savastanoi): iaaL, Indoleacetate--lysine synthetase (P18204)

Literature: PMID:3084452
